Oxidative Stress in Cancer Cell Metabolism
Oxidative Stress in Cancer Cell Metabolism. Saniya Arfin, et al. Antioxidants (Basel). 2021 May;10(5):642. PMC8143540, F3

Role of ROS in apoptosis. Toxic ROS levels damage the mitochondrial membrane releasing cytochrome c to the cytoplasm which forms a complex with Apaf-1 and pro-caspase 9. This induces the cleavage of caspase-3 and -7 resulting in apoptosis. Additionally, binding of TNFα ligand to TNFR1 death receptor triggers the activation of caspase 8 leading to cleavage of caspase 3. Caspase 8 activation also cleaves Bcl-1 protein Bid to form tBid which further leads to the release of cytochrome c in the intrinsic apoptotic pathway.

Candidate Homo sapiens genes, from OCR of the figure and alias matching: BAD, BID, BAX, TRAF2, FADD
Candidate Mus musculus genes, from OCR of the figure and alias matching: Bad, Bid, Bc1, Bax, Traf2, Fadd
